Pathway figure: NGF activation of c-Jun: role of the MEK/ERK cascade and Egr proteins
Paper: A Dominant Negative Egr Inhibitor Blocks Nerve Growth Factor-Induced Neurite Outgrowth by Suppressing c-Jun Activation: Role of an Egr/c-Jun Complex. Yechiel Levkovitz, et al. J Neurosci. 2002 May 15;22(10):3845-3854. PMC6757642, F6

Caption: NGF activation of c-Jun: role of the MEK/ERK cascade and Egr proteins. The schematic diagram illustrates the signaling pathways linking NGF receptor stimulation with c-Jun activation. According to this model, c-Jun activation is dependent on both activation of the MEK/ERK cascade and expression of Egr family members induced by NGF in PC12 cells, i.e., Egr1 and Egr4. Thus, c-Jun activation by NGF can be suppressed by selective inhibitors of either pathway, i.e., UO126 or ZnEgr constructs. An arrowconnecting MEK/ERK and Egr1 has been included, because MEK(DD) stimulates the ERE reporter. In addition, anarrow connecting NGF directly toEgr1 has been included, because previous studies indicate that NGF can induce Egr proteins in PC12 cells via a MEK-independent pathway (; ).
